Pathway figure: Antitumor effects of HDACi
Paper: Advances of HDAC inhibitors in tumor therapy: potential applications through immune modulation. Jiaqi Tian, et al. Front Oncol. 2025;15(NA). PMC12245688, F3
Text mining of the figure suggests these Homo sapiens genes: PSMB8, NFE2L2, PSMB5, MIF, LIF, ACTA2, COL1A1, E2F1, PINK1

Caption: Antitumor effects of HDACi. multiple myeloma: Multiple myeloma: CUDC-907 simultaneously targets HDAC and PI3K, reducing the expression of Bcl-xL and MCL-1, thereby inhibiting myeloma cell growth. Hodgkin lymphoma: Ixazomib combined with Belinostat can synergistically inhibit the NFE2L2 pathway, suppress proteasome activity, and thereby enhance cytotoxicity. Non-Hodgkin lymphoma: Volasertib combined with HDACi induces DNA damage, thereby inhibiting tumor growth. Lung cancer: 6a simultaneously targets HDAC and MIF, inducing histone acetylation and blocking the MIF-CXCR7-AKT pathway, thereby inhibiting the proliferation of NSCLC cells. Breast cancer: HDACi can promote metastasis by enhancing H3K9 acetylation of the NEDD9 gene promoter, upregulating NEDD9 expression, and activating FAK phosphorylation. FAK inhibitors can reverse this process. Pancreatic cancer: HDACi inhibits the SRF-FOXM1 transcriptional axis, downregulating the pro-fibrotic genes Acta2 and Col1a1 and the pro-inflammatory factor LIF, thereby inhibiting tumor growth. Colorectal cancer: HDACi reduces the phosphorylation level of Rb, preventing E2F1 from being released from the E2F1/Rb/HDAC1 complex. The retention of E2F1 prevents it from activating downstream target genes that drive the cell cycle process, ultimately inhibiting the growth of CRC cells. Cervical cancer, HDACi activates PINK1/Parkin-mediated mitochondrial autophagy, thereby inhibiting the growth of cervical cancer cells
